MMAA: pathway-derived functional interactions
Reactome functional interaction network. Organism: Homo sapiens.

- MMAA is functionally linked, without direction, to [same complex] MMUT.